# C1b-C2b:*-*:C1a+C1y-C2a+C1y; C1b-C2y:*-C7a:C1y+C4a-C1y+C2x; C1x-C1y:N1y+*+*-*+O2a+O2x:C1y-C1y; N1y-N1x:C1x-*:C1x+C1y-C1x+C1y; O2a-O1a:C1a-*:C8y-C8y; O2a-O1a:C1a-*:C8y-C8y; O4a-O2x:*-C1y:C4a-C2x
KEGG reaction class RC02015 (atom-type changes at the reaction centre, the different atoms and the matched atoms)
